Organism: Methanococcoides burtonii (strain DSM 6242 / NBRC 107633 / OCM 468 / ACE-M)

Member: Digeranylgeranylglycerophospholipid reductase 1, gene Mbur_0369, UniProt Q12YW2, EC 1.3.7.11
  a 2,3-bis-O-(geranylgeranyl)-sn-glycerol 1-phospholipid + 8 reduced 2[4Fe-4S]-[ferredoxin] + 16 H(+) => a 2,3-bis-O-phytanyl-sn-glycerol 1-phospholipid + 8 oxidized 2[4Fe-4S]-[ferredoxin] [RHEA:54324]
  2,3-bis-O-(geranylgeranyl)-sn-glycerol 1-phosphate + 8 reduced 2[4Fe-4S]-[ferredoxin] + 16 H(+) => 2,3-bis-O-(phytanyl)-sn-glycerol 1-phosphate + 8 oxidized 2[4Fe-4S]-[ferredoxin] [RHEA:36159]
  a 2,3-bis-O-(geranylgeranyl)-sn-glycerol 1-phospholipid + 8 AH2 => a 2,3-bis-O-phytanyl-sn-glycerol 1-phospholipid + 8 A [RHEA:64376]
  CDP-2,3-bis-O-(geranylgeranyl)-sn-glycerol + 8 AH2 => CDP-2,3-bis-O-(phytanyl)-sn-glycerol + 8 A [RHEA:84207]
  archaetidylserine + 8 AH2 => 2,3-bis-O-phytanyl-sn-glycero-3-phospho-L-serine + 8 A [RHEA:84215]
  Cofactors: FAD
  Evidence for the pathway: by sequence model
Member: Digeranylgeranylglycerophospholipid reductase 2, gene Mbur_1308, UniProt Q12WF0, EC 1.3.7.11
  a 2,3-bis-O-(geranylgeranyl)-sn-glycerol 1-phospholipid + 8 reduced 2[4Fe-4S]-[ferredoxin] + 16 H(+) => a 2,3-bis-O-phytanyl-sn-glycerol 1-phospholipid + 8 oxidized 2[4Fe-4S]-[ferredoxin] [RHEA:54324]
  2,3-bis-O-(geranylgeranyl)-sn-glycerol 1-phosphate + 8 reduced 2[4Fe-4S]-[ferredoxin] + 16 H(+) => 2,3-bis-O-(phytanyl)-sn-glycerol 1-phosphate + 8 oxidized 2[4Fe-4S]-[ferredoxin] [RHEA:36159]
  a 2,3-bis-O-(geranylgeranyl)-sn-glycerol 1-phospholipid + 8 AH2 => a 2,3-bis-O-phytanyl-sn-glycerol 1-phospholipid + 8 A [RHEA:64376]
  CDP-2,3-bis-O-(geranylgeranyl)-sn-glycerol + 8 AH2 => CDP-2,3-bis-O-(phytanyl)-sn-glycerol + 8 A [RHEA:84207]
  archaetidylserine + 8 AH2 => 2,3-bis-O-phytanyl-sn-glycero-3-phospho-L-serine + 8 A [RHEA:84215]
  Cofactors: FAD
  Evidence for the pathway: by sequence model
Member: Geranylgeranylglyceryl phosphate synthase, gene Mbur_1652, UniProt Q12VH4, EC 2.5.1.41
  sn-glycerol 1-phosphate + (2E,6E,10E)-geranylgeranyl diphosphate = sn-3-O-(geranylgeranyl)glycerol 1-phosphate + diphosphate [RHEA:23404]
  Cofactors: Mg(2+)
  Location: Cytoplasm
  Function: Prenyltransferase that catalyzes the transfer of the geranylgeranyl moiety of geranylgeranyl diphosphate (GGPP) to the C3 hydroxyl of sn-glycerol-1-phosphate (G1P). This reaction is the first ether-bond-formation step in the biosynthesis of archaeal membrane lipids.
  Evidence for the pathway: by sequence model
Member: Digeranylgeranylglyceryl phosphate synthase, gene Mbur_1679, UniProt Q12VF3, EC 2.5.1.42
  sn-3-O-(geranylgeranyl)glycerol 1-phosphate + (2E,6E,10E)-geranylgeranyl diphosphate = 2,3-bis-O-(geranylgeranyl)-sn-glycerol 1-phosphate + diphosphate [RHEA:18109]
  Cofactors: Mg(2+)
  Location: Cell membrane; Multi-pass membrane protein
  Evidence for the pathway: by sequence model
Member: CDP-archaeol synthase, gene carS (Mbur_1051), UniProt Q12X42, EC 2.7.7.67
  2,3-bis-O-(geranylgeranyl)-sn-glycerol 1-phosphate + CTP + H(+) = CDP-2,3-bis-O-(geranylgeranyl)-sn-glycerol + diphosphate [RHEA:25690]
  Cofactors: Mg(2+)
  Location: Cell membrane; Multi-pass membrane protein
  Evidence for the pathway: by sequence model
Member: Glycerol-1-phosphate dehydrogenase [NAD(P)+], gene egsA (Mbur_1032), UniProt Q12X59, EC 1.1.1.261
  sn-glycerol 1-phosphate + NAD(+) = dihydroxyacetone phosphate + NADH + H(+) [RHEA:21412]
  sn-glycerol 1-phosphate + NADP(+) = dihydroxyacetone phosphate + NADPH + H(+) [RHEA:21416]
  Cofactors: Zn(2+)
  Location: Cytoplasm
  Evidence for the pathway: by sequence model

Pathway: glycerophospholipid metabolism (membrane lipid metabolism) in Methanococcoides burtonii (strain DSM 6242 / NBRC 107633 / OCM 468 / ACE-M).
